Drug: Fuhisyomyakusan
KEGG drug D12107

Properties:
  Component: Ginseng, Japanese angelica root, Peony root, Aster root, Astragalus root, Ophiopogon tuber, Schisandra fruit, Glycyrrhiza

Efficacy:
  Anti-inflammatory, Hemostatic

Classification:
  Risk category of Japanese OTC drugs > Second-class OTC drugs > TCM formulas > Fuhishomyakusan
  Traditional Chinese Medicine in Japan > Formulas > Formulas for Qi > Formulas for replenishing Qi
  Traditional Chinese Medicine in Japan > Formulas > Formulas for blood > Formulas for replenishing blood

Cross-references:
  PubChem: 497620520
